Organism: Anaeromyxobacter dehalogenans (strain 2CP-C)

Sub-pathway: protein N(6)-(lipoyl)lysine from octanoyl-[acyl-carrier-protein]
Step 2 of 2: Lipoyl synthase, gene lipA (Adeh_1828), UniProt Q2IIW6, EC 2.8.1.8
  [[Fe-S] cluster scaffold protein carrying a second [4Fe-4S](2+) cluster] + N(6)-octanoyl-L-lysyl-[protein] + 2 oxidized [2Fe-2S]-[ferredoxin] + 2 S-adenosyl-L-methionine + 4 H(+) = [[Fe-S] cluster scaffold protein] + N(6)-[(R)-dihydrolipoyl]-L-lysyl-[protein] + 4 Fe(3+) + 2 hydrogen sulfide + 2 5'-deoxyadenosine + 2 L-methionine + 2 reduced [2Fe-2S]-[ferredoxin] [RHEA:16585]
  Cofactors: [4Fe-4S] cluster
  Location: Cytoplasm
  Function: Catalyzes the radical-mediated insertion of two sulfur atoms into the C-6 and C-8 positions of the octanoyl moiety bound to the lipoyl domains of lipoate-dependent enzymes, thereby converting the octanoylated domains into lipoylated derivatives.
  Evidence for the pathway: by sequence model

Pathway: protein lipoylation via endogenous pathway (protein modification) in Anaeromyxobacter dehalogenans (strain 2CP-C).
